Lipopolysaccharide biosynthesis in Elusimicrobium minutum (strain Pei191)

Class: Bacterial outer membrane biogenesis

Member: 3-deoxy-manno-octulosonate cytidylyltransferase, gene kdsB (Emin_0903), UniProt B2KD62, EC 2.7.7.38
  3-deoxy-alpha-D-manno-oct-2-ulosonate + CTP = CMP-3-deoxy-beta-D-manno-octulosonate + diphosphate [RHEA:23448]
  Location: Cytoplasm
  Function: Activates KDO (a required 8-carbon sugar) for incorporation into bacterial lipopolysaccharide in Gram-negative bacteria.
  Evidence for the pathway: by sequence model
